(2E)-Octenoyl-[acp] (cpd11471) in ModelSEED biochemistry

formula C19H34N2O8PRS, charge -2, mass 481.0; SMILES *[NH2+][C@@H](COP(=O)([O-])OCC(C)(C)[C@@H](O)C(=O)NCCC(=O)NCCSC(=O)/C=C/CCCCC)C(*)=O

Synonyms: 2-Octenoyl-ACPs; 2-Octenoyl-[acyl-carrier protein]; O-(S-(2E)-octenoylpantetheine-4'-phosphoryl)-L-serine residue; O-(S-2E-octenoylpantetheine-4'-phosphoryl)-L-serine(1-) residue; O-(S-trans-oct-2-enoylpantetheine-4'-phosphoryl)-L-serine(1-) residue; Oct-2-enoyl-[acyl-carrier protein]; a (2E)-oct-2-enoyl-[acp]; a trans oct-2-enoyl-[acp]

KEGG C05751; MetaCyc 2-Octenoyl-ACPs; ChEBI 78462; BiGG toct2eACP

Formed in:
- NAD + Octanoyl-ACP <=> NADH + H+ + (2E)-Octenoyl-[acp] (rxn05325, EC 1.3.1.9, 2.3.1.86)
- (R)-3-Hydroxyoctanoyl-[acyl-carrier protein] <=> H2O + (2E)-Octenoyl-[acp] (rxn05334, EC 2.3.1.85, 2.3.1.86)
- NADP + Octanoyl-ACP <=> NADPH + H+ + (2E)-Octenoyl-[acp] (rxn05352, EC 1.3.1.10, 1.3.1.39)
- 3-hydroxyoctanoyl-acp <=> H2O + (2E)-Octenoyl-[acp] (rxn12929)
- 3-Hydroxy-octanoyl-ACPs <=> H2O + (2E)-Octenoyl-[acp] (rxn18936, EC 4.2.1.59)
- (3R)-hydroxyoctanoyl-[ACP] <=> H2O + (2E)-Octenoyl-[acp] (rxn51450)